# hydroxyputrescine acyltransferase
KEGG ortholog K28697
Symbol: pubB
EC: 2.3.1.-

## Pathways
Biosynthesis of various siderophores (map00975)
Metabolic pathways (map01100)
Biosynthesis of secondary metabolites (map01110)

## Modules
Putrebactin biosynthesis, putrescine => putrebactin (M01055)
